Relations of Homo sapiens MIR19B1 in Comparative Toxicogenomics Database, through Pathway Commons
Pathway Commons computed the links between genes from records about chemicals. Many just mean that two genes share a chemical or a treatment in the cited papers.

MIR19B1 changes the state of AKT1 [PMID 27113042]; CASP3 [PMID 27113042]; CASP9 [PMID 27113042].
MIR19B1 controls expression of CCND1 [PMID 29864457]; CDKN1A [PMID 29864457]; IGF2R [PMID 27289489]; PCNA [PMID 29864457]; PTEN [PMID 27113042, 27289489, 29864457]; SIRT1 [PMID 31077331]; TP53 [PMID 27113042].
MIR19B1 is affected by Butylbenzyl phthalate [PMID 29864457]; arsenite(3-) [PMID 22728250]; folic acid [PMID 27113042]; galaxolide [PMID 34687775]; paracetamol [PMID 31077331]; rotenone [PMID 35134991].